Curated chemical-gene interactions, Comparative Toxicogenomics Database
Organism: organism not stated

Interactions in context:
- the compound binds to and results in decreased activity of GBA1 protein (PMID 19576930)

Compound: conduritol epoxide (MeSH C011423)
